Regulon: RhaR regulon
Organism: Mesorhizobium loti MAFF303099
Source: RegPrecise 3
Regulator type: Transcription factor
Regulation mode: repressor
Size: 9 genes in 2 operons
Method: comparative genomics reconstruction; positions are relative to the first gene's start codon
Biological process: Rhamnose utilization
Effector: Rhamnose
Regulator family: DeoR
Regulator locus tag: mll5707
Regulog: RhaR - Rhizobiales

Regulated operons:
- rhaR-rhaF-rhaG-rhaH-rhaJ-rhaM-rhaK. Sites: TCAATCA-(3)-ACGATCA at -113 (score 6.4); ATAAACG-(3)-AAGATCG at -107 (score 5.2); ACGATCA-(3)-TCGATCA at -103 (score 6.7); ATGATCG-(3)-ATGATTG at -62 (score 6.7). Genes: rhaR (mll5707): Predicted transcriptional regulator for rhamnose utilization, DeoR family; rhaF (mll5706): L-rhamnose ABC transporter, periplasmic rhamnose-binding protein; rhaG (mll5705): L-rhamnose ABC transporter, duplicated ATP-binding component; rhaH (mll5704): L-rhamnose ABC transporter, permease component 1; rhaJ (mll5703): L-rhamnose ABC transporter, permease component 2; rhaM (mll5702): L-rhamnose mutarotase; rhaK (mll5701): putative rhamnulokinase.
- rhaEW-rhaI. Sites: ACGAGCA-(3)-TCAATCA at -150 (score 5.4); TCAATCA-(3)-CCGATCA at -140 (score 5.8); ATGATCG-(3)-TTGATCG at -99 (score 6.9); TTGATCG-(3)-ATGATTG at -89 (score 6.7). Genes: rhaEW (mlr5708): Rhamnulose-1-phosphate aldolase (EC 4.1.2.19) / Lactaldehyde dehydrogenase (EC 1.2.1.22); rhaI (mlr5709): L-rhamnose isomerase (EC 5.3.1.14).
